Malondialdehyde (part 2 of 5)
Homo sapiens, Comparative Toxicogenomics Database, MeSH D008315

- SIRT1 protein affects the reaction [catalpol inhibits the reaction [[Lipopolysaccharides results in increased detection of oxidative stress] which results in increased abundance of Malondialdehyde]], in Kidney Tubules, Proximal, Cell Line, Transformed (PMID 37436358)
- SNHG12 inhibits the reaction [[Bupivacaine results in increased detection of oxidative stress] which results in increased abundance of Malondialdehyde], in Neurons, Cell Line, Tumor (PMID 35410500)
- solanesol inhibits the reaction [[Glucose results in increased detection of oxidative stress] which results in increased secretion of Malondialdehyde], in Hepatocytes, Cell Line (PMID 37586544)
- SOS1-IT1 affects the reaction [[1-Methyl-4-phenylpyridinium results in increased detection of oxidative stress] which results in increased abundance of Malondialdehyde], in Neurons, Cell Line, Tumor (PMID 35279586)
- Sulfaphenazole inhibits the reaction [[Oxalic Acid results in increased detection of oxidative stress] which results in increased abundance of Malondialdehyde], in Kidney, Cell Line (PMID 37414240)
- sulforaphane inhibits the reaction [[AGT protein modified form results in increased detection of oxidative stress] which results in increased abundance of Malondialdehyde], in Human Umbilical Vein Endothelial Cells (PMID 31957488)
- taxifolin inhibits the reaction [[Hydrogen Peroxide results in increased detection of oxidative stress] which results in increased abundance of Malondialdehyde], in Trophoblasts, Cell Line (PMID 38574953)
- UCA1 affects the reaction [[1-Methyl-4-phenylpyridinium results in increased detection of oxidative stress] which results in increased abundance of Malondialdehyde], in Neurons, Cell Line, Tumor (PMID 36515797)
- [Valproic Acid results in increased detection of oxidative stress] which results in increased abundance of Malondialdehyde, in Hep G2 Cells (PMID 39147356)
- vanillin inhibits the reaction [[Cadmium Chloride results in increased detection of oxidative stress] which results in increased abundance of Malondialdehyde], in Erythrocytes (PMID 37336463)
- [Pesticides results in increased abundance of Malondialdehyde] which affects glutathione peroxidase activity, in Plasma (PMID 28233943)
- Malondialdehyde results in decreased intermediate filament cytoskeleton organization, in Kidney Tubules, Proximal, Epithelial Cells, Cell Line (PMID 28760545)
- 2-(4-morpholinyl)-8-phenyl-4H-1-benzopyran-4-one inhibits the reaction [spiraeoside inhibits the reaction [[Glucose affects lipid catabolic process] which results in increased abundance of Malondialdehyde]], in Myocytes, Cardiac, Cell Line, Transformed (PMID 32602595)
- [Acetaldehyde affects lipid catabolic process] which results in increased abundance of Malondialdehyde, in Hep G2 Cells (PMID 35158046)
- [Acetaldehyde affects lipid catabolic process] which results in increased abundance of Malondialdehyde, in Liver, Cell Line, Tumor (PMID 35158046)
- [Acetaminophen affects lipid catabolic process] which results in increased abundance of Malondialdehyde, in Hep G2 Cells (PMID 28984147)
- Acetylcysteine inhibits the reaction [[Chlorpyrifos affects lipid catabolic process] which results in increased abundance of Malondialdehyde], in MCF-7 Cells (PMID 33930485)
- Acetylcysteine inhibits the reaction [[Chlorpyrifos affects lipid catabolic process] which results in increased abundance of Malondialdehyde], in Breast, Cell Line, Tumor (PMID 33930485)
- Acetylcysteine inhibits the reaction [[Cisplatin affects lipid catabolic process] which results in increased abundance of Malondialdehyde], in Mesangial Cells, Cells, Cultured (PMID 29962303)
- Acetylcysteine inhibits the reaction [[Endosulfan affects lipid catabolic process] which results in increased abundance of Malondialdehyde], in Human Umbilical Vein Endothelial Cells (PMID 32044604)
- Acetylcysteine inhibits the reaction [[Glyphosate affects lipid catabolic process] which results in increased abundance of Malondialdehyde], in Neurons, Cell Line, Tumor (PMID 31874349)
- Acetylcysteine inhibits the reaction [[Hydrogen Peroxide affects lipid catabolic process] which results in increased abundance of Malondialdehyde], in Retinal Pigment Epithelium, Cell Line (PMID 31157476)
- Acetylcysteine inhibits the reaction [[sodium arsenite affects lipid catabolic process] which results in increased abundance of Malondialdehyde], in HaCaT Cells (PMID 31004932)
- Acetylcysteine inhibits the reaction [[Valproic Acid affects lipid catabolic process] which results in increased abundance of Malondialdehyde], in Hepatocytes, Cell Line (PMID 33007364)
- ACSL4 protein affects the reaction [[sodium arsenite affects lipid catabolic process] which results in increased abundance of Malondialdehyde], in Fetus, Hepatocytes, Cell Line (PMID 32593899)
- [Aflatoxin B1 affects lipid catabolic process] which results in decreased abundance of Malondialdehyde, in HEK293 Cells (PMID 34089297)
- [[Air Pollutants results in increased abundance of Particulate Matter] which results in increased lipid catabolic process] which results in increased abundance of Malondialdehyde, in Turbinates, Fibroblasts, Cells, Cultured (PMID 30758914)
- allyl sulfide inhibits the reaction [[Valproic Acid affects lipid catabolic process] which results in increased abundance of Malondialdehyde], in Hepatocytes, Cell Line (PMID 33007364)
- [aminomethylphosphonic acid (AMPA) affects lipid catabolic process] which results in increased abundance of Malondialdehyde, in Neurons, Cell Line, Tumor (PMID 31874349)
- [amyloid beta-protein (25-35) affects lipid catabolic process] which results in increased abundance of Malondialdehyde, in Neurons, Cell Line, Tumor (PMID 33617922)
- [APP protein affects lipid catabolic process] which results in increased abundance of Malondialdehyde, in Neurons, Cell Line, Tumor (PMID 29341888)
- [Arsenic affects lipid catabolic process] which results in increased abundance of Malondialdehyde, in Hep G2 Cells (PMID 31739468)
- [Artesunate results in increased lipid catabolic process] which results in increased abundance of Malondialdehyde, in Hepatic Stellate Cells, Cell Line (PMID 30551460)
- Ascorbic Acid inhibits the reaction [[Hydrogen Peroxide affects lipid catabolic process] which results in increased abundance of Malondialdehyde], in Fibroblasts, Cells, Cultured (PMID 28285367)
- Ascorbic Acid inhibits the reaction [[Hydrogen Peroxide affects lipid catabolic process] which results in increased abundance of Malondialdehyde], in Odontoblasts, Cell Line (PMID 33248029)
- Ascorbic Acid inhibits the reaction [[hydroxyethyl methacrylate affects lipid catabolic process] which results in increased abundance of Malondialdehyde], in Odontoblasts, Cell Line (PMID 33248029)
- Ascorbic Acid inhibits the reaction [[Paraquat affects lipid catabolic process] which results in increased abundance of Malondialdehyde], in A549 Cells (PMID 33592258)
- Ascorbic Acid inhibits the reaction [[triethylene glycol dimethacrylate affects lipid catabolic process] which results in increased abundance of Malondialdehyde], in Odontoblasts, Cell Line (PMID 33248029)
- Ascorbic Acid inhibits the reaction [[Valproic Acid affects lipid catabolic process] which results in increased abundance of Malondialdehyde], in Hepatocytes, Cell Line (PMID 33007364)
- aspirin eugenol ester inhibits the reaction [[Paraquat affects lipid catabolic process] which results in increased abundance of Malondialdehyde], in A549 Cells (PMID 33592258)
- [bifenthrin affects lipid catabolic process] which results in increased abundance of Malondialdehyde, in Neurons, Cell Line, Tumor (PMID 32061760)
- [bioallethrin affects lipid catabolic process] which results in increased abundance of Malondialdehyde, in Erythrocytes (PMID 32097678)
- boric acid inhibits the reaction [[Formaldehyde affects lipid catabolic process] which results in increased abundance of Malondialdehyde], in A549 Cells (PMID 31823256)
- [brusatol affects lipid catabolic process] which results in increased abundance of Malondialdehyde, in Lung, Cell Line, Tumor (PMID 33465425)
- [butein affects lipid catabolic process] which results in increased abundance of Malondialdehyde, in Bone and Bones, Cell Line, Tumor (PMID 35130734)
- [Cadmium affects lipid catabolic process] which results in increased abundance of Malondialdehyde, in Placenta, Cell Line (PMID 33559965)
- [Cannabidiol affects lipid catabolic process] which results in increased abundance of Malondialdehyde, in HT29 Cells (PMID 32752303)
- Carbidopa inhibits the reaction [[Cisplatin affects lipid catabolic process] which results in increased abundance of Malondialdehyde], in Kidney Tubules, Proximal, Cell Line (PMID 34560070)
- Carnitine inhibits the reaction [[quinone affects lipid catabolic process] which results in increased abundance of Malondialdehyde], in K562 Cells, Intracellular Space (PMID 32478940)
- carvacrol inhibits the reaction [[Diethylhexyl Phthalate affects lipid catabolic process] which results in increased abundance of Malondialdehyde], in HEK293 Cells (PMID 35521929)
- celastrol inhibits the reaction [[Acetaminophen affects lipid catabolic process] which results in increased abundance of Malondialdehyde], in Hep G2 Cells (PMID 28984147)
- Chloroquine inhibits the reaction [[Artesunate results in increased lipid catabolic process] which results in increased abundance of Malondialdehyde], in Hepatic Stellate Cells, Cell Line (PMID 30551460)
- [Chloroquine results in decreased lipid catabolic process] which results in decreased abundance of Malondialdehyde, in Hepatic Stellate Cells, Cell Line (PMID 30551460)
- [Chlorpyrifos affects lipid catabolic process] which results in increased abundance of Malondialdehyde, in MCF-7 Cells (PMID 33930485)
- [Chlorpyrifos affects lipid catabolic process] which results in increased abundance of Malondialdehyde, in Breast, Cell Line, Tumor (PMID 33930485)
- cibinetide inhibits the reaction [[Doxorubicin affects lipid catabolic process] which results in increased abundance of Malondialdehyde], in Hep G2 Cells, Intracellular Space (PMID 32335150)
- cibinetide inhibits the reaction [[Doxorubicin affects lipid catabolic process] which results in increased abundance of Malondialdehyde], in Gingiva, Fibroblasts, Cell Line, Intracellular Space (PMID 32335150)
- [Cisplatin affects lipid catabolic process] which results in increased abundance of Malondialdehyde, in Mesangial Cells, Cells, Cultured (PMID 29962303)
- [Cisplatin affects lipid catabolic process] which results in increased abundance of Malondialdehyde, in Kidney Tubules, Proximal, Cell Line (PMID 34560070)
- Clorgyline inhibits the reaction [[Cisplatin affects lipid catabolic process] which results in increased abundance of Malondialdehyde], in Kidney Tubules, Proximal, Cell Line (PMID 34560070)
- [Colchicine affects lipid catabolic process] which results in increased abundance of Malondialdehyde, in Neurons, Cell Line, Tumor (PMID 33617922)
- [cyanoginosin LR affects lipid catabolic process] which results in increased abundance of Malondialdehyde, in Hep G2 Cells (PMID 32061150)
- [cyanoginosin LR affects lipid catabolic process] which results in increased abundance of Malondialdehyde, in Liver, Cell Line, Tumor (PMID 32061150)
- CYP3A4 protein inhibits the reaction [[gelsemine affects lipid catabolic process] which results in increased abundance of Malondialdehyde], in Brain (PMID 34627953)
- CYP3A4 protein inhibits the reaction [[gelsemine affects lipid catabolic process] which results in increased abundance of Malondialdehyde], in Liver (PMID 34627953)
- decabromobiphenyl ether promotes the reaction [[[osteum co-treated with Palmitic Acid] affects lipid catabolic process] which results in increased abundance of Malondialdehyde], in Hep G2 Cells (PMID 34757160)
- Deferoxamine inhibits the reaction [[Artesunate results in increased lipid catabolic process] which results in increased abundance of Malondialdehyde], in Hepatic Stellate Cells, Cell Line (PMID 30551460)
- [Deferoxamine results in decreased lipid catabolic process] which results in decreased abundance of Malondialdehyde, in Hepatic Stellate Cells, Cell Line (PMID 30551460)
- [Dibutyl Phthalate affects lipid catabolic process] which results in increased abundance of Malondialdehyde, in Hep G2 Cells (PMID 33508418)
- [Diethylhexyl Phthalate affects lipid catabolic process] which results in increased abundance of Malondialdehyde, in HEK293 Cells (PMID 35521929)
- dihydroactinidiolide inhibits the reaction [[amyloid beta-protein (25-35) affects lipid catabolic process] which results in increased abundance of Malondialdehyde], in Neurons, Cell Line, Tumor (PMID 33617922)
- dihydroactinidiolide inhibits the reaction [[Glutamic Acid affects lipid catabolic process] which results in increased abundance of Malondialdehyde], in Neurons, Cell Line, Tumor (PMID 33617922)
- [Doxorubicin affects lipid catabolic process] which results in increased abundance of Malondialdehyde, in Hep G2 Cells, Intracellular Space (PMID 32335150)
- [Doxorubicin affects lipid catabolic process] which results in increased abundance of Malondialdehyde, in Gingiva, Fibroblasts, Cell Line, Intracellular Space (PMID 32335150)
- [Drugs, Chinese Herbal affects lipid catabolic process] which results in increased abundance of Malondialdehyde, in Hepatocytes, Cell Line (PMID 31629066)
- [Drugs, Chinese Herbal affects lipid catabolic process] which results in increased abundance of Malondialdehyde, in Hep G2 Cells (PMID 31629066)
- [Endosulfan affects lipid catabolic process] which results in increased abundance of Malondialdehyde, in Human Umbilical Vein Endothelial Cells (PMID 32044604)
- EPO protein inhibits the reaction [[Etoposide affects lipid catabolic process] which results in increased abundance of Malondialdehyde], in Kidney (PMID 29069929)
- EPO protein inhibits the reaction [[Etoposide affects lipid catabolic process] which results in increased abundance of Malondialdehyde], in Liver (PMID 29069929)
- EPO protein inhibits the reaction [[Methotrexate affects lipid catabolic process] which results in increased abundance of Malondialdehyde], in Kidney (PMID 29069929)
- EPO protein inhibits the reaction [[Methotrexate affects lipid catabolic process] which results in increased abundance of Malondialdehyde], in Liver (PMID 29069929)
- [erastin results in increased lipid catabolic process] which results in increased abundance of Malondialdehyde, in Hep G2 Cells, Intracellular Space (PMID 31323261)
- [Ethanol affects lipid catabolic process] which results in increased abundance of Malondialdehyde, in Hepatocytes, Cell Line, Transformed (PMID 34474091)
- [Ethanol affects lipid catabolic process] which results in increased abundance of Malondialdehyde, in Hep G2 Cells (PMID 35158046)
- [Ethanol affects lipid catabolic process] which results in increased abundance of Malondialdehyde, in Liver, Cell Line, Tumor (PMID 35158046)
- [fenpyroximate affects lipid catabolic process] which results in increased abundance of Malondialdehyde, in Neurons, Cell Line, Tumor (PMID 35580743)
- ferrostatin-1 inhibits the reaction [[sodium arsenite affects lipid catabolic process] which results in increased abundance of Malondialdehyde], in Fetus, Hepatocytes, Cell Line (PMID 32593899)
- [fluorene affects lipid catabolic process] which results in increased abundance of Malondialdehyde, in A549 Cells (PMID 32856796)
- [Formaldehyde affects lipid catabolic process] which results in increased abundance of Malondialdehyde, in A549 Cells (PMID 31823256)
- gingerol inhibits the reaction [[mono-(2-ethylhexyl)phthalate affects lipid catabolic process] which results in increased abundance of Malondialdehyde], in Human Umbilical Vein Endothelial Cells (PMID 28988496)
- ginkgolide B inhibits the reaction [[[Palmitic Acid co-treated with Oleic Acid] affects lipid catabolic process] which results in increased abundance of Malondialdehyde], in Hep G2 Cells (PMID 32976958)
- [Glucose affects lipid catabolic process] which results in increased abundance of Malondialdehyde, in Myocytes, Cardiac, Cell Line, Transformed (PMID 32602595)
- [Glucose results in increased lipid catabolic process] which results in increased abundance of Malondialdehyde, in Kidney Glomerulus, Endothelial Cells (PMID 34464088)
- [Glutamic Acid affects lipid catabolic process] which results in increased abundance of Malondialdehyde, in Neurons, Cell Line, Tumor (PMID 33617922)
- [Glyphosate affects lipid catabolic process] which results in increased abundance of Malondialdehyde, in Neurons, Cell Line, Tumor (PMID 31874349)
- [Hydrogen Peroxide affects lipid catabolic process] which results in increased abundance of Malondialdehyde, in Retinal Pigment Epithelium, Cell Line (PMID 31157476)
- [Hydrogen Peroxide affects lipid catabolic process] which results in increased abundance of Malondialdehyde, in Fibroblasts, Cells, Cultured (PMID 28285367)
- [Hydrogen Peroxide affects lipid catabolic process] which results in increased abundance of Malondialdehyde, in Odontoblasts, Cell Line (PMID 33248029)
- [hydroxyethyl methacrylate affects lipid catabolic process] which results in increased abundance of Malondialdehyde, in Odontoblasts, Cell Line (PMID 33248029)
- [icariside I affects lipid catabolic process] which results in increased abundance of Malondialdehyde, in Hep G2 Cells (PMID 31629066)
- [icariside I affects lipid catabolic process] which results in increased abundance of Malondialdehyde, in Hepatocytes, Cell Line (PMID 31629066)
- [IL1B protein affects lipid catabolic process] which results in increased abundance of Malondialdehyde, in Neurons, Cell Line, Tumor (PMID 32061760)
- Iron promotes the reaction [[Arsenic affects lipid catabolic process] which results in increased abundance of Malondialdehyde], in Hep G2 Cells (PMID 31739468)
- [[lead acetate results in increased abundance of Lead] which results in increased lipid catabolic process] which results in increased abundance of Malondialdehyde, in Neurons, Cell Line, Tumor (PMID 31874198)
- Lovastatin inhibits the reaction [[APP protein affects lipid catabolic process] which results in increased abundance of Malondialdehyde], in Neurons, Cell Line, Tumor (PMID 29341888)
- luteolin-7-glucoside inhibits the reaction [[Hydrogen Peroxide affects lipid catabolic process] which results in increased abundance of Malondialdehyde], in Retinal Pigment Epithelium, Cell Line (PMID 31157476)
- MFN2 protein affects the reaction [[sodium arsenite affects lipid catabolic process] which results in increased abundance of Malondialdehyde], in Fetus, Hepatocytes, Cell Line (PMID 32593899)
- [mono-(2-ethylhexyl)phthalate affects lipid catabolic process] which results in increased abundance of Malondialdehyde, in Human Umbilical Vein Endothelial Cells (PMID 28988496)
- [Okadaic Acid affects lipid catabolic process] which results in increased abundance of Malondialdehyde, in Retinal Pigment Epithelium, Cell Line (PMID 35577138)
- [[Oleic Acid co-treated with Dibutyl Phthalate] affects lipid catabolic process] which results in increased abundance of Malondialdehyde, in Hep G2 Cells (PMID 33508418)
- [[osteum co-treated with Palmitic Acid] affects lipid catabolic process] which results in increased abundance of Malondialdehyde, in Hep G2 Cells (PMID 34757160)
- oxymatrine inhibits the reaction [[sodium arsenite affects lipid catabolic process] which results in increased abundance of Malondialdehyde], in Hepatic Stellate Cells, Cell Line, Transformed (PMID 33241020)
- [[Palmitic Acid co-treated with Oleic Acid] affects lipid catabolic process] which results in increased abundance of Malondialdehyde, in Hep G2 Cells (PMID 32976958)
- [Paraquat affects lipid catabolic process] which results in increased abundance of Malondialdehyde, in A549 Cells (PMID 33592258)
- [Particulate Matter affects lipid catabolic process] which results in increased abundance of Malondialdehyde, in Myocytes, Cardiac, Cell Line, Transformed (PMID 30986742)
- [Particulate Matter affects lipid catabolic process] which results in increased abundance of Malondialdehyde, in Bronchi, Epithelial Cells, Cell Line (PMID 32911023)
- [perfluorooctanoic acid affects lipid catabolic process] which results in increased abundance of Malondialdehyde, in Pancreas, Cell Line, Tumor (PMID 33422635)
- [phenanthrene affects lipid catabolic process] which results in increased abundance of Malondialdehyde, in A549 Cells (PMID 32856796)
- PPIF protein affects the reaction [[[lead acetate results in increased abundance of Lead] which results in increased lipid catabolic process] which results in increased abundance of Malondialdehyde], in Neurons, Cell Line, Tumor (PMID 31874198)
- pterostilbene inhibits the reaction [[Ethanol affects lipid catabolic process] which results in increased abundance of Malondialdehyde], in Hepatocytes, Cell Line, Transformed (PMID 34474091)
- pterostilbene inhibits the reaction [[sodium arsenite affects lipid catabolic process] which results in increased abundance of Malondialdehyde], in HaCaT Cells (PMID 31139082)
- [quinone affects lipid catabolic process] which results in increased abundance of Malondialdehyde, in K562 Cells, Intracellular Space (PMID 32478940)
- [rhein results in increased lipid catabolic process] which results in increased abundance of Malondialdehyde, in Liver, Cell Line (PMID 31436023)
- RIPK3 protein inhibits the reaction [pterostilbene inhibits the reaction [[Ethanol affects lipid catabolic process] which results in increased abundance of Malondialdehyde]], in Hepatocytes, Cell Line, Transformed (PMID 34474091)
- Rosiglitazone inhibits the reaction [[sodium arsenite affects lipid catabolic process] which results in increased abundance of Malondialdehyde], in Fetus, Hepatocytes, Cell Line (PMID 32593899)
- Rutin inhibits the reaction [[Cisplatin affects lipid catabolic process] which results in increased abundance of Malondialdehyde], in Mesangial Cells, Cells, Cultured (PMID 29962303)
- [sarpogrelate co-treated with Carbidopa] inhibits the reaction [[Cisplatin affects lipid catabolic process] which results in increased abundance of Malondialdehyde], in Kidney Tubules, Proximal, Cell Line (PMID 34560070)
- sarpogrelate inhibits the reaction [[Cisplatin affects lipid catabolic process] which results in increased abundance of Malondialdehyde], in Kidney Tubules, Proximal, Cell Line (PMID 34560070)
- SESN2 protein inhibits the reaction [[erastin results in increased lipid catabolic process] which results in increased abundance of Malondialdehyde], in Hep G2 Cells, Intracellular Space (PMID 31323261)
- Silybin inhibits the reaction [[Acetaldehyde affects lipid catabolic process] which results in increased abundance of Malondialdehyde], in Hep G2 Cells (PMID 35158046)
- Silybin inhibits the reaction [[Acetaldehyde affects lipid catabolic process] which results in increased abundance of Malondialdehyde], in Liver, Cell Line, Tumor (PMID 35158046)
- Silybin inhibits the reaction [[aminomethylphosphonic acid (AMPA) affects lipid catabolic process] which results in increased abundance of Malondialdehyde], in Neurons, Cell Line, Tumor (PMID 31874349)
- Silybin inhibits the reaction [[Ethanol affects lipid catabolic process] which results in increased abundance of Malondialdehyde], in Hep G2 Cells (PMID 35158046)
- Silybin inhibits the reaction [[Ethanol affects lipid catabolic process] which results in increased abundance of Malondialdehyde], in Liver, Cell Line, Tumor (PMID 35158046)
- Silybin inhibits the reaction [[Glyphosate affects lipid catabolic process] which results in increased abundance of Malondialdehyde], in Neurons, Cell Line, Tumor (PMID 31874349)
- [sodium arsenite affects lipid catabolic process] which results in increased abundance of Malondialdehyde, in HaCaT Cells (PMID 31004932, 31139082)
- [sodium arsenite affects lipid catabolic process] which results in increased abundance of Malondialdehyde, in Fetus, Hepatocytes, Cell Line (PMID 32593899)
- [sodium arsenite affects lipid catabolic process] which results in increased abundance of Malondialdehyde, in Hepatic Stellate Cells, Cell Line, Transformed (PMID 33241020)
- spiraeoside inhibits the reaction [[Glucose affects lipid catabolic process] which results in increased abundance of Malondialdehyde], in Myocytes, Cardiac, Cell Line, Transformed (PMID 32602595)
- Telmisartan inhibits the reaction [[Glucose results in increased lipid catabolic process] which results in increased abundance of Malondialdehyde], in Kidney Glomerulus, Endothelial Cells (PMID 34464088)
- Thioctic Acid inhibits the reaction [[[Air Pollutants results in increased abundance of Particulate Matter] which results in increased lipid catabolic process] which results in increased abundance of Malondialdehyde], in Turbinates, Fibroblasts, Cells, Cultured (PMID 30758914)
- Thioctic Acid inhibits the reaction [[cyanoginosin LR affects lipid catabolic process] which results in increased abundance of Malondialdehyde], in Hep G2 Cells (PMID 32061150)
